Reaction: 4 hn + 2 plastoquinone-9 + 2 H2O = 2 plastoquinol A + O2
Not balanced or not checked.
Compounds:
- hn (MNXM162292; keggC:C00205)
- plastoquinone-9 (MNXM732531; chebi:28377), C53H80O2, charge 0, SMILES CC(C)=CCC/C(C)=C/CC/C(C)=C/CC/C(C)=C/CC/C(C)=C/CC/C(C)=C/CC/C(C)=C/CC/C(C)=C/CC/C(C)=C/CC1=CC(=O)C(C)=C(C)C1=O
- H2O (WATER; mnx:WATER), H2O, charge 0, SMILES [H]O[H]
- plastoquinol A (MNXM680680; seedM:cpd29046)
- O2 (MNXM735438; chebi:15379), O2, charge 0, SMILES O=O

The same reaction in each source database:
- ModelSEED: 2 H2O + 4 H+ + 2 Plastoquinone A + 4 hn = O2 + 2 plastoquinol A

Names: photosystem II; PSII-RXN.c.plantexp.CPDQT-459_Light_PLASTOQUINONE-9; PSII-RXN.d.plantexp.CPDQT-459_Light_PLASTOQUINONE-9
EC numbers: 1.10.3.9 (photosystem II)
Source identifiers: ModelSEED rxn37614, ModelSEED rxn37615
MetaNetX MNXR182412
